MNXR202481: reaction in the MetaNetX namespace

Reaction: 2 Fe(II)-[cytochrome b5] (MNXM1090125) + an N-acylsphinganine (MNXM1364529) + O2 (MNXM735438) = 2 Fe(III)-[cytochrome b5] (MNXM1090126) + an N-acylsphing-14Z-enine (MNXM1561268) + 2 H2O (WATER)
Not balanced or not checked.
Compounds:
- Fe(II)-[cytochrome b5] (MNXM1090125; rheaG:10438)
- an N-acylsphinganine (MNXM1364529; chebi:31488), C19H38NO3*, charge 0, SMILES [*]C(=O)N[C@@H](CO)[C@H](O)CCCCCCCCCCCCCCC
- O2 (MNXM735438; chebi:15379), O2, charge 0, SMILES O=O
- Fe(III)-[cytochrome b5] (MNXM1090126; rheaG:10439)
- an N-acylsphing-14Z-enine (MNXM1561268; chebi:195278), C19H36NO3*, charge 0, SMILES [*]C(=O)N[C@@H](CO)[C@H](O)CCCCCCCCCC/C=C\CCC
- H2O (WATER; mnx:WATER), H2O, charge 0, SMILES [H]O[H]

The same reaction in each source database:
- Rhea 76563: an N-acylsphinganine + 2 Fe(II)-[cytochrome b5] + O2 + 2 H(+) = an N-acylsphing-14Z-enine + 2 Fe(III)-[cytochrome b5] + 2 H2O
